Organism: Mycobacterium avium

Sub-pathway: L-isoleucine from 2-oxobutanoate
Step 1 of 4: Acetolactate synthase, gene ilvB, UniProt Q59498, EC 2.2.1.6
  2 pyruvate + H(+) = (2S)-2-acetolactate + CO2 [RHEA:25249]
  Cofactors: Mg(2+), thiamine diphosphate
Step 1 of 4: Acetolactate synthase small subunit, gene ilvH, UniProt Q59499, EC 2.2.1.6
  2 pyruvate + H(+) = (2S)-2-acetolactate + CO2 [RHEA:25249]
Step 2 of 4: Ketol-acid reductoisomerase (NADP(+)), gene ilvC, UniProt Q59500, EC 1.1.1.86
  (2R)-2,3-dihydroxy-3-methylbutanoate + NADP(+) = (2S)-2-acetolactate + NADPH + H(+) [RHEA:22068]
  (2R,3R)-2,3-dihydroxy-3-methylpentanoate + NADP(+) = (S)-2-ethyl-2-hydroxy-3-oxobutanoate + NADPH + H(+) [RHEA:13493]
  Cofactors: Mg(2+)
  Evidence for the pathway: by sequence model

Pathway: L-isoleucine biosynthesis (amino-acid biosynthesis) in Mycobacterium avium.
